Reaction: eicosan-1-ol (MNXM32770) + NADP(+) (MNXM5) = levopimaradienal (MNXM734867) + NADPH (MNXM738702)
Not balanced or not checked.
Compounds:
- eicosan-1-ol (MNXM32770; chebi:75627), C20H42O, charge 0, SMILES CCCCCCCCCCCCCCCCCCCCO
- NADP(+) (MNXM5; chebi:58349), C21H25N7O17P3, charge -3, SMILES NC(=O)C1=CC=C[N+]([C@@H]2O[C@H](COP(=O)([O-])OP(=O)([O-])OC[C@H]3O[C@@H](N4C=NC5=C4N=CN=C5N)[C@H](OP(=O)([O-])[O-])[C@@H]3O)[C@@H](O)[C@H]2O)=C1
- levopimaradienal (MNXM734867; metacycM:CPD-8707), C20H30O, charge 0, SMILES CC(C)C1=CC[C@H]2C(=C1)CCC1[C@]2(C)CCC[C@@]1(C)C=O
- NADPH (MNXM738702; chebi:57783), C21H26N7O17P3, charge -4, SMILES NC(=O)C1=CN([C@@H]2O[C@H](COP(=O)([O-])OP(=O)([O-])OC[C@H]3O[C@@H](N4C=NC5=C4N=CN=C5N)[C@H](OP(=O)([O-])[O-])[C@@H]3O)[C@@H](O)[C@H]2O)C=CC1

The same reaction in each source database:
- ModelSEED: NADP + 1-eicosanol = NADPH + 11 H+ + levopimaradienal

Names: alcohol dehydrogenase [NAD(P)+]; ALCOHOL-DEHYDROGENASE-NADP+-RXN.c.metaexp.CPD-7869_CPD-8707_NADP_NADPH; alcohol dehydrogenase [NAD(P)]; alcohol:NAD(P)+ oxidoreductase; aldehyde reductase (NADPH/NADH); retinal reductase; alcohol dehydrogenase [NAD(P)(+)]
EC numbers: 1.1.1.71 (alcohol dehydrogenase [NAD(P)(+)])
Source identifiers: ModelSEED rxn36107
MetaNetX MNXR181436
